Regulon: T-box(Lys) regulon
Species: Lactobacillus plantarum WCFS1
Database: RegPrecise 3
Biological process: Amino acid metabolism
Effector: Lys-tRNA
Regulator family: RF00230
Regulog: T-box(Lys) - Lactobacillaceae
Regulator type: RNA regulatory element
Size: 1 genes in 1 operons
Method: comparative genomics reconstruction; positions are relative to the first gene's start codon

Regulated operons:
- oppA. Element: GATTAAGCGAACGGC... at -321 (score 59). Genes: oppA (lp_3686): ABC-type oligopeptide transport system, periplasmic component.
